Pathway: isopentenyl diphosphate biosynthesis via DXP pathway
Organism: Tropheryma whipplei (strain Twist) (Whipple's bacillus)

Class: Isoprenoid biosynthesis

Sub-pathway: isopentenyl diphosphate from 1-deoxy-D-xylulose 5-phosphate
Step 1 of 6: 1-deoxy-D-xylulose 5-phosphate reductoisomerase, gene dxr (TWT_089), UniProt Q83GY8, EC 1.1.1.267
  1-deoxy-D-xylulose 5-phosphate + NADPH + H(+) => 2-C-methyl-D-erythritol 4-phosphate + NADP(+) [RHEA:13717]
  Cofactors: Mg(2+), Mn(2+)
  Function: Catalyzes the NADPH-dependent rearrangement and reduction of 1-deoxy-D-xylulose-5-phosphate (DXP) to 2-C-methyl-D-erythritol 4-phosphate (MEP).
  Evidence for the pathway: by sequence model
Step 2 of 6: Bifunctional enzyme IspD/IspF, gene ispDF (TWT_348), UniProt Q83MX3, EC 2.7.7.60, 4.6.1.12
  2-C-methyl-D-erythritol 4-phosphate + CTP + H(+) = 4-CDP-2-C-methyl-D-erythritol + diphosphate [RHEA:13429]
  4-CDP-2-C-methyl-D-erythritol 2-phosphate = 2-C-methyl-D-erythritol 2,4-cyclic diphosphate + CMP [RHEA:23864]
  Cofactors: a divalent metal cation
  Function: Bifunctional enzyme that catalyzes the formation of 4-diphosphocytidyl-2-C-methyl-D-erythritol from CTP and 2-C-methyl-D-erythritol 4-phosphate (MEP) (IspD), and catalyzes the conversion of 4-diphosphocytidyl-2-C-methyl-D-erythritol 2-phosphate (CDP-ME2P) to 2-C-methyl-D-erythritol 2,4-cyclodiphosphate (ME-CPP) with a corresponding release of cytidine 5-monophosphate (CMP) (IspF).
  Evidence for the pathway: by sequence model
Step 3 of 6: 4-diphosphocytidyl-2-C-methyl-D-erythritol kinase, gene ispE (TWT_605), UniProt Q83FU3, EC 2.7.1.148
  4-CDP-2-C-methyl-D-erythritol + ATP = 4-CDP-2-C-methyl-D-erythritol 2-phosphate + ADP + H(+) [RHEA:18437]
Step 4 of 6: Bifunctional enzyme IspD/IspF, gene ispDF (TWT_348), UniProt Q83MX3, EC 2.7.7.60, 4.6.1.12
  2-C-methyl-D-erythritol 4-phosphate + CTP + H(+) = 4-CDP-2-C-methyl-D-erythritol + diphosphate [RHEA:13429]
  4-CDP-2-C-methyl-D-erythritol 2-phosphate = 2-C-methyl-D-erythritol 2,4-cyclic diphosphate + CMP [RHEA:23864]
  Cofactors: a divalent metal cation
  Evidence for the pathway: by sequence model
Step 5 of 6: 4-hydroxy-3-methylbut-2-en-1-yl diphosphate synthase (flavodoxin), gene ispG (TWT_186), UniProt Q83N18, EC 1.17.7.3
  (2E)-4-hydroxy-3-methylbut-2-enyl diphosphate + oxidized [flavodoxin] + H2O + 2 H(+) = 2-C-methyl-D-erythritol 2,4-cyclic diphosphate + reduced [flavodoxin] [RHEA:43604]
  Cofactors: [4Fe-4S] cluster
  Evidence for the pathway: by sequence model
Step 6 of 6: 4-hydroxy-3-methylbut-2-enyl diphosphate reductase, gene ispH (TWT_642), UniProt Q83MR9, EC 1.17.7.4
  isopentenyl diphosphate + 2 oxidized [2Fe-2S]-[ferredoxin] + H2O = (2E)-4-hydroxy-3-methylbut-2-enyl diphosphate + 2 reduced [2Fe-2S]-[ferredoxin] + 2 H(+) [RHEA:24488]
  dimethylallyl diphosphate + 2 oxidized [2Fe-2S]-[ferredoxin] + H2O = (2E)-4-hydroxy-3-methylbut-2-enyl diphosphate + 2 reduced [2Fe-2S]-[ferredoxin] + 2 H(+) [RHEA:24825]
  Cofactors: [4Fe-4S] cluster
  Function: Catalyzes the conversion of 1-hydroxy-2-methyl-2-(E)-butenyl 4-diphosphate (HMBPP) into a mixture of isopentenyl diphosphate (IPP) and dimethylallyl diphosphate (DMAPP). Acts in the terminal step of the DOXP/MEP pathway for isoprenoid precursor biosynthesis.
  Evidence for the pathway: by sequence model
